MNXR202437: reaction in the MetaNetX namespace

Reaction: L-aspartate [side 1] + L-methionine [side 2] = L-aspartate [side 2] + L-methionine [side 1]
Mass and charge balanced. Transport between compartments.
Compounds:
- L-aspartate (MNXM1364497; chebi:29991), C4H6NO4, charge -1, SMILES [NH3+][C@@H](CC(=O)[O-])C(=O)[O-]
- L-methionine (MNXM738804; chebi:57844), C5H11NO2S, charge 0, SMILES CSCC[C@H]([NH3+])C(=O)[O-]

The same reaction in each source database:
- Rhea 76315: L-aspartate(in) + L-methionine(out) = L-aspartate(out) + L-methionine(in)
